Pathway: menaquinone biosynthesis
Organism: Geotalea daltonii (strain DSM 22248 / JCM 15807 / FRC-32) (Geobacter daltonii)

Class: Quinol/quinone metabolism

Sub-pathway: menaquinol from 1,4-dihydroxy-2-naphthoate
Step 2 of 2: Ubiquinone/menaquinone biosynthesis C-methyltransferase UbiE, gene ubiE (Geob_2308), UniProt B9LZA9, EC 2.1.1.163, 2.1.1.201
  a 2-demethylmenaquinol + S-adenosyl-L-methionine = a menaquinol + S-adenosyl-L-homocysteine + H(+) [RHEA:42640]
  a 2-methoxy-6-(all-trans-polyprenyl)benzene-1,4-diol + S-adenosyl-L-methionine = a 5-methoxy-2-methyl-3-(all-trans-polyprenyl)benzene-1,4-diol + S-adenosyl-L-homocysteine + H(+) [RHEA:28286]
  Evidence for the pathway: by sequence model
